Curated chemical-gene interactions, Comparative Toxicogenomics Database
Organism: Homo sapiens

The compound results in increased activity of protein:
- CASP3, CASP9 (PMID 20638373)

The compound results in increased expression of protein:
- BAX (PMID 20638373)

The compound results in decreased expression of protein:
- BCL2 (PMID 20638373)

The compound affects the localization of protein:
- CYCS (PMID 20638373)

Interactions in context:
- [[the compound results in decreased expression of BCL2 protein] co-treated with [the compound results in increased expression of BAX protein]] affects the localization of CYCS protein (PMID 20638373)
- [[[the compound results in decreased expression of BCL2 protein] co-treated with [the compound results in increased expression of BAX protein]] affects the localization of CYCS protein] which results in increased activity of CASP3 protein (PMID 20638373)
- [[[the compound results in decreased expression of BCL2 protein] co-treated with [the compound results in increased expression of BAX protein]] affects the localization of CYCS protein] which results in increased activity of CASP9 protein (PMID 20638373)

Compound: cajanol (MeSH C471767)
